Candidate Homo sapiens genes, from OCR of the figure and alias matching: MCM4, CDC6, AGO1, RPL32

Caption: Relationship of juvenile hormone signalling pathway [].
Paper: Krüppel-homologue 1 regulates the development of Tuta absoluta and its cascade regulation pattern in the juvenile hormone signalling pathway. Xiaodi Wang, et al. Open Biol. 2023 May;13(5):220372. PMC10229232, F1
Pathway figure: Krüppel-homologue 1 regulates the development of Tuta absoluta and its cascade regulation pattern in the juvenile hormone signalling pathway
